Subunit: IGF2R
Organism: Homo sapiens

Complexes listed under this subunit:
- IGF2 x2, IGF2R x2 [PDB; PDB:2l29, PDB:2v5p]
- IGF2R x2 [PDB; PDB:1e6f, PDB:6z32, PDB:6z31, PDB:1gqb]
- RAB9-TIP47-MPRI complex: PLIN3, IGF2R, RAB9A [CORUM, Compleat; PMID 11359012]